Canonical and non-canonical inflammasome activation
Inflammasome pathways in atopic dermatitis: insights into inflammatory mechanisms and therapeutic targets☆. Yasmim Álefe Leuzzi Ramos, et al. An Bras Dermatol. 2025;100(4). PMC12226124, F3

Schematic representation of canonical and non-canonical inflammasome activation. The formation of the inflammasome via the canonical pathway occurs when PAMPs, DAMPs or other cytosolic disturbances are detected, resulting in the recruitment and activation of caspase-1, either directly or through the recruitment of the adaptor protein ASC. Caspase-1 initiates the process of maturation of pro-IL-1β and pro-IL-18 into their active forms, in addition to cleaving GSDM-D. This, in turn, interacts with the plasma membrane, creating pores and resulting in the release of intracellular content, including the inflammatory cytokines IL-1β and IL-18. Activation of the non-canonical inflammasome begins with the detection of cytosolic LPS by caspase-4/caspase-5 (or pro-caspase-11 in mice), triggering the cleavage of GSDM-D and subsequent pyroptosis. Figure generated with BioRender

Text mining of the figure suggests these Homo sapiens genes: TLR1, TLR2, TLR3, TLR4, TLR5, TLR6, TLR7, TLR8, TLR9, TLR10, STS, PYCARD, IRF6, IL18, IL1A, IL1B, GSDMD
